Curated chemical-gene interactions, Comparative Toxicogenomics Database (part 2 of 5)
Organism: Rattus norvegicus

- [the compound co-treated with decamethrin co-treated with fenvalerate co-treated with cyhalothrin co-treated with Allethrins] results in decreased expression of DHX30 protein (PMID 34896426)
- [the compound co-treated with decamethrin co-treated with fenvalerate co-treated with cyhalothrin co-treated with Allethrins] results in decreased expression of DLG2 protein (PMID 34896426)
- [the compound co-treated with decamethrin co-treated with fenvalerate co-treated with cyhalothrin co-treated with Allethrins] results in decreased expression of DLST protein (PMID 34896426)
- [Allethrins co-treated with cyhalothrin co-treated with the compound co-treated with decamethrin co-treated with fenvalerate] affects the expression of DNMT1 mRNA (PMID 33051911)
- [Allethrins co-treated with cyhalothrin co-treated with the compound co-treated with decamethrin co-treated with fenvalerate] results in decreased expression of DNMT3A mRNA (PMID 33051911)
- asiatic acid inhibits the reaction [the compound results in decreased expression of DNMT3A protein] (PMID 34794910)
- [the compound co-treated with decamethrin co-treated with fenvalerate co-treated with cyhalothrin co-treated with Allethrins] results in decreased expression of DNMT3A mRNA (PMID 33396045)
- [the compound co-treated with decamethrin co-treated with fenvalerate co-treated with cyhalothrin co-treated with Allethrins] results in increased expression of DNMT3A mRNA (PMID 34896426)
- the compound results in decreased expression of and results in decreased activity of DNMT3A protein (PMID 34794910)
- diallyl tetrasulfide inhibits the reaction [the compound results in decreased expression of DNMT3A protein] (PMID 34794910)
- DNMT3A protein inhibits the reaction [the compound results in increased expression of MIR140 mRNA] (PMID 34794910)
- DNMT3A protein inhibits the reaction [the compound results in increased expression of WWP2 mRNA] (PMID 34794910)
- [fenvalerate co-treated with Allethrins co-treated with the compound co-treated with decamethrin co-treated with cyhalothrin] results in increased expression of DNMT3A mRNA (PMID 36053783)
- [pyrazolanthrone co-treated with the compound] results in decreased expression of DNMT3A protein (PMID 34794910)
- [Allethrins co-treated with cyhalothrin co-treated with the compound co-treated with decamethrin co-treated with fenvalerate] results in decreased expression of DNMT3B mRNA (PMID 33051911)
- asiatic acid inhibits the reaction [the compound results in decreased expression of DNMT3B protein] (PMID 34794910)
- [the compound co-treated with decamethrin co-treated with fenvalerate co-treated with cyhalothrin co-treated with Allethrins] affects the expression of DNMT3B mRNA (PMID 34896426)
- [the compound co-treated with decamethrin co-treated with fenvalerate co-treated with cyhalothrin co-treated with Allethrins] results in increased expression of DNMT3B mRNA (PMID 33396045)
- the compound results in decreased expression of and results in decreased activity of DNMT3B protein (PMID 34794910)
- diallyl tetrasulfide inhibits the reaction [the compound results in decreased expression of DNMT3B protein] (PMID 34794910)
- [fenvalerate co-treated with Allethrins co-treated with the compound co-treated with decamethrin co-treated with cyhalothrin] results in decreased expression of DNMT3B mRNA (PMID 36053783)
- [pyrazolanthrone co-treated with the compound] results in decreased expression of DNMT3B protein (PMID 34794910)
- the compound inhibits the reaction [[Quinpirole binds to and results in increased activity of DRD2 protein] which results in increased uptake of Dopamine] (PMID 10936494)
- the compound promotes the reaction [the compound results in decreased expression of DRD2 mRNA] (PMID 25288152)
- the compound promotes the reaction [the compound results in decreased expression of DRD2 protein] (PMID 25288152)
- [the compound co-treated with decamethrin co-treated with fenvalerate co-treated with cyhalothrin co-treated with Allethrins] results in decreased expression of DUOX2 protein (PMID 34896426)
- [the compound co-treated with decamethrin co-treated with fenvalerate co-treated with cyhalothrin co-treated with Allethrins] results in decreased expression of ECEL1 protein (PMID 34896426)
- Quercetin inhibits the reaction [the compound results in increased expression of EIF2AK3 mRNA] (PMID 35876585)
- [the compound co-treated with decamethrin co-treated with fenvalerate co-treated with cyhalothrin co-treated with Allethrins] results in decreased expression of ELAC2 protein (PMID 34896426)
- [Allethrins co-treated with cyhalothrin co-treated with the compound co-treated with decamethrin co-treated with fenvalerate] affects the expression of EP300 mRNA (PMID 33051911)
- [the compound co-treated with decamethrin co-treated with fenvalerate co-treated with cyhalothrin co-treated with Allethrins] results in decreased expression of EP300 mRNA (PMID 33396045, 34896426)
- [fenvalerate co-treated with Allethrins co-treated with the compound co-treated with decamethrin co-treated with cyhalothrin] results in decreased expression of EP300 mRNA (PMID 36053783)
- [the compound co-treated with decamethrin co-treated with fenvalerate co-treated with cyhalothrin co-treated with Allethrins] results in decreased expression of EPHA3 protein (PMID 34896426)
- [the compound co-treated with decamethrin co-treated with fenvalerate co-treated with cyhalothrin co-treated with Allethrins] results in decreased expression of EPHA6 protein (PMID 34896426)
- [the compound co-treated with decamethrin co-treated with fenvalerate co-treated with cyhalothrin co-treated with Allethrins] results in increased expression of ERBB3 protein (PMID 34896426)
- [the compound co-treated with decamethrin co-treated with fenvalerate co-treated with cyhalothrin co-treated with Allethrins] results in decreased expression of ERC2 protein (PMID 34896426)
- [the compound co-treated with decamethrin co-treated with fenvalerate co-treated with cyhalothrin co-treated with Allethrins] results in decreased expression of ERCC3 protein (PMID 34896426)
- Quercetin inhibits the reaction [the compound results in increased expression of ERN1 mRNA] (PMID 35876585)
- [the compound co-treated with decamethrin co-treated with fenvalerate co-treated with cyhalothrin co-treated with Allethrins] results in decreased expression of ESM1 protein (PMID 34896426)
- [the compound co-treated with emamectin benzoate] results in decreased expression of ESR1 mRNA (PMID 37984602)
- [the compound co-treated with emamectin benzoate] results in decreased expression of ESR1 protein (PMID 37984602)
- the compound inhibits the reaction [Estradiol results in increased activity of ESR1 protein] (PMID 28531659)
- [the compound co-treated with decamethrin co-treated with fenvalerate co-treated with cyhalothrin co-treated with Allethrins] results in decreased expression of EXOC3 protein (PMID 34896426)
- [Allethrins co-treated with cyhalothrin co-treated with the compound co-treated with decamethrin co-treated with fenvalerate] results in increased expression of EZH2 mRNA (PMID 33051911)
- [the compound co-treated with decamethrin co-treated with fenvalerate co-treated with cyhalothrin co-treated with Allethrins] affects the expression of EZH2 mRNA (PMID 33396045)
- [the compound co-treated with decamethrin co-treated with fenvalerate co-treated with cyhalothrin co-treated with Allethrins] results in decreased expression of EZH2 mRNA (PMID 34896426)
- [fenvalerate co-treated with Allethrins co-treated with the compound co-treated with decamethrin co-treated with cyhalothrin] results in increased expression of EZH2 mRNA (PMID 36053783)
- [the compound co-treated with decamethrin co-treated with fenvalerate co-treated with cyhalothrin co-treated with Allethrins] results in decreased expression of FARP1 protein (PMID 34896426)
- [the compound co-treated with decamethrin co-treated with fenvalerate co-treated with cyhalothrin co-treated with Allethrins] results in decreased expression of FBLN5 protein (PMID 34896426)
- [the compound co-treated with decamethrin co-treated with fenvalerate co-treated with cyhalothrin co-treated with Allethrins] results in increased expression of FEM1B protein (PMID 34896426)
- [the compound co-treated with decamethrin co-treated with fenvalerate co-treated with cyhalothrin co-treated with Allethrins] results in decreased expression of FHL5 protein (PMID 34896426)
- [the compound co-treated with decamethrin co-treated with fenvalerate co-treated with cyhalothrin co-treated with Allethrins] results in decreased expression of FLT1 protein (PMID 34896426)
- [the compound co-treated with decamethrin co-treated with fenvalerate co-treated with cyhalothrin co-treated with Allethrins] results in decreased expression of FLT4 protein (PMID 34896426)
- [the compound co-treated with decamethrin co-treated with fenvalerate co-treated with cyhalothrin co-treated with Allethrins] results in increased expression of FSHB protein (PMID 34896426)
- [the compound co-treated with emamectin benzoate] results in increased expression of FSHB protein (PMID 37984602)
- [fenvalerate co-treated with Allethrins co-treated with the compound co-treated with decamethrin co-treated with cyhalothrin] results in increased expression of FSHB protein (PMID 36053783)
- Vitamin E inhibits the reaction [the compound results in decreased expression of FSHB protein] (PMID 24759048)
- [Allethrins co-treated with cyhalothrin co-treated with the compound co-treated with decamethrin co-treated with fenvalerate] affects the expression of FSHR mRNA (PMID 33051911)
- [the compound co-treated with decamethrin co-treated with fenvalerate co-treated with cyhalothrin co-treated with Allethrins] results in increased expression of FSHR mRNA (PMID 33396045, 34896426)
- [the compound co-treated with Diethylhexyl Phthalate] results in decreased expression of FSHR mRNA (PMID 24641848)
- [fenvalerate co-treated with Allethrins co-treated with the compound co-treated with decamethrin co-treated with cyhalothrin] results in decreased expression of FSHR mRNA (PMID 36053783)
- [the compound co-treated with propetamphos] results in decreased activity of G6PD protein (PMID 25926273)
- the compound promotes the reaction [the compound results in decreased expression of GABRA1 mRNA] (PMID 25288152)
- the compound promotes the reaction [the compound results in decreased expression of GABRA1 protein] (PMID 25288152)
- [the compound co-treated with decamethrin co-treated with fenvalerate co-treated with cyhalothrin co-treated with Allethrins] results in decreased expression of GARS1 protein (PMID 34896426)
- [Allethrins co-treated with cyhalothrin co-treated with the compound co-treated with decamethrin co-treated with fenvalerate] affects the expression of GATA4 mRNA (PMID 33051911)
- [the compound co-treated with decamethrin co-treated with fenvalerate co-treated with cyhalothrin co-treated with Allethrins] affects the expression of GATA4 mRNA (PMID 34896426)
- [fenvalerate co-treated with Allethrins co-treated with the compound co-treated with decamethrin co-treated with cyhalothrin] results in decreased expression of GATA4 mRNA (PMID 36053783)
- [the compound co-treated with decamethrin co-treated with fenvalerate co-treated with cyhalothrin co-treated with Allethrins] results in decreased expression of GC protein (PMID 34896426)
- [the compound co-treated with decamethrin co-treated with fenvalerate co-treated with cyhalothrin co-treated with Allethrins] results in decreased expression of GCLC protein (PMID 34896426)
- [Allethrins co-treated with cyhalothrin co-treated with the compound co-treated with decamethrin co-treated with fenvalerate] results in decreased expression of GDNF mRNA (PMID 33051911)
- [the compound co-treated with decamethrin co-treated with fenvalerate co-treated with cyhalothrin co-treated with Allethrins] affects the expression of GDNF mRNA (PMID 34896426)
- [the compound co-treated with decamethrin co-treated with fenvalerate co-treated with cyhalothrin co-treated with Allethrins] results in increased expression of GDNF mRNA (PMID 33396045)
- [Allethrins co-treated with cyhalothrin co-treated with the compound co-treated with decamethrin co-treated with fenvalerate] results in decreased expression of GFRA1 mRNA (PMID 33051911)
- [the compound co-treated with decamethrin co-treated with fenvalerate co-treated with cyhalothrin co-treated with Allethrins] results in decreased expression of GFRA1 mRNA (PMID 33396045, 34896426)
- [the compound co-treated with decamethrin co-treated with fenvalerate co-treated with cyhalothrin co-treated with Allethrins] results in decreased expression of GIMAP8 protein (PMID 34896426)
- Minocycline inhibits the reaction [the compound results in increased expression of GJC2 protein modified form] (PMID 21561882)
- [the compound co-treated with decamethrin co-treated with fenvalerate co-treated with cyhalothrin co-treated with Allethrins] results in decreased expression of GNL1 protein (PMID 34896426)
- [the compound co-treated with decamethrin co-treated with fenvalerate co-treated with cyhalothrin co-treated with Allethrins] results in increased expression of GNRH1 protein (PMID 34896426)
- [the compound co-treated with emamectin benzoate] results in decreased expression of GNRH1 protein (PMID 37984602)
- Phenobarbital inhibits the reaction [the compound results in increased secretion of GOT1 protein] (PMID 11428908)
- Proadifen promotes the reaction [the compound results in increased secretion of GOT1 protein] (PMID 11428908)
- Sesame Oil inhibits the reaction [the compound results in increased expression of GOT2] (PMID 25816392)
- [the compound co-treated with decamethrin co-treated with fenvalerate co-treated with cyhalothrin co-treated with Allethrins] results in decreased expression of GPHN protein (PMID 34896426)
- [the compound co-treated with decamethrin co-treated with fenvalerate co-treated with cyhalothrin co-treated with Allethrins] affects the activity of GPT protein (PMID 35678313)
- [the compound co-treated with decamethrin co-treated with fenvalerate co-treated with cyhalothrin co-treated with Allethrins] results in increased activity of GPT protein (PMID 33396045)
- Phenobarbital inhibits the reaction [the compound results in increased secretion of GPT protein] (PMID 11428908)
- Proadifen promotes the reaction [the compound results in increased secretion of GPT protein] (PMID 11428908)
- Sesame Oil inhibits the reaction [the compound results in increased expression of GPT] (PMID 25816392)
- [the compound co-treated with emamectin benzoate] results in decreased activity of GPX1 protein (PMID 37984602)
- [the compound co-treated with decamethrin co-treated with fenvalerate co-treated with cyhalothrin co-treated with Allethrins] results in decreased expression of GRIA3 protein (PMID 34896426)
- [the compound co-treated with decamethrin co-treated with fenvalerate co-treated with cyhalothrin co-treated with Allethrins] results in decreased expression of GRIK5 protein (PMID 34896426)
- [the compound co-treated with decamethrin co-treated with fenvalerate co-treated with cyhalothrin co-treated with Allethrins] results in decreased expression of GRM1 protein (PMID 34896426)
- [the compound co-treated with decamethrin co-treated with fenvalerate co-treated with cyhalothrin co-treated with Allethrins] results in decreased expression of GRM5 protein (PMID 34896426)
- [the compound co-treated with decamethrin co-treated with fenvalerate co-treated with cyhalothrin co-treated with Allethrins] results in decreased expression of GRN protein (PMID 34896426)
- [the compound co-treated with decamethrin co-treated with fenvalerate co-treated with cyhalothrin co-treated with Allethrins] results in decreased expression of GTF2I protein (PMID 34896426)
- [the compound co-treated with decamethrin co-treated with fenvalerate co-treated with cyhalothrin co-treated with Allethrins] results in decreased expression of GUCY2E protein (PMID 34896426)
- [the compound co-treated with decamethrin co-treated with fenvalerate co-treated with cyhalothrin co-treated with Allethrins] results in decreased expression of HADHA protein (PMID 34896426)
- the compound results in decreased expression of and results in decreased secretion of HBEGF protein (PMID 22048644)
- HBEGF protein results in decreased susceptibility to the compound (PMID 22048644)
- [Allethrins co-treated with cyhalothrin co-treated with the compound co-treated with decamethrin co-treated with fenvalerate] affects the expression of HDAC1 mRNA (PMID 33051911)
- [the compound co-treated with decamethrin co-treated with fenvalerate co-treated with cyhalothrin co-treated with Allethrins] results in decreased expression of HDAC1 mRNA (PMID 33396045)
- [the compound co-treated with decamethrin co-treated with fenvalerate co-treated with cyhalothrin co-treated with Allethrins] results in increased expression of HDAC1 mRNA (PMID 34896426)
- [Allethrins co-treated with cyhalothrin co-treated with the compound co-treated with decamethrin co-treated with fenvalerate] affects the expression of HDAC10 mRNA (PMID 33051911)
- [the compound co-treated with decamethrin co-treated with fenvalerate co-treated with cyhalothrin co-treated with Allethrins] results in decreased expression of HDAC10 mRNA (PMID 33396045, 34896426)
- [Allethrins co-treated with cyhalothrin co-treated with the compound co-treated with decamethrin co-treated with fenvalerate] affects the expression of HDAC4 mRNA (PMID 33051911)
- [the compound co-treated with decamethrin co-treated with fenvalerate co-treated with cyhalothrin co-treated with Allethrins] affects the expression of HDAC4 mRNA (PMID 33396045, 34896426)
- [fenvalerate co-treated with Allethrins co-treated with the compound co-treated with decamethrin co-treated with cyhalothrin] results in decreased expression of HDAC4 mRNA (PMID 36053783)
- [the compound co-treated with decamethrin co-treated with fenvalerate co-treated with cyhalothrin co-treated with Allethrins] affects the expression of HDC mRNA (PMID 34896426)
- MIR21 promotes the reaction [the compound results in decreased expression of HES1 protein] (PMID 35512476)
- [the compound co-treated with decamethrin co-treated with fenvalerate co-treated with cyhalothrin co-treated with Allethrins] results in decreased expression of HIF1A mRNA (PMID 33396045)
- [the compound co-treated with decamethrin co-treated with fenvalerate co-treated with cyhalothrin co-treated with Allethrins] results in increased expression of HIF1A mRNA (PMID 34896426)
- [the compound co-treated with decamethrin co-treated with fenvalerate co-treated with cyhalothrin co-treated with Allethrins] results in decreased expression of HIF3A protein (PMID 34896426)
- [Allethrins co-treated with cyhalothrin co-treated with the compound co-treated with decamethrin co-treated with fenvalerate] results in decreased expression of HMGCR mRNA (PMID 33051911)
- [the compound co-treated with decamethrin co-treated with fenvalerate co-treated with cyhalothrin co-treated with Allethrins] affects the expression of HMGCR mRNA (PMID 34896426)
- [the compound co-treated with decamethrin co-treated with fenvalerate co-treated with cyhalothrin co-treated with Allethrins] results in decreased expression of HMGCR mRNA (PMID 33396045)
- [fenvalerate co-treated with Allethrins co-treated with the compound co-treated with decamethrin co-treated with cyhalothrin] results in increased expression of HMGCR mRNA (PMID 36053783)
- [Allethrins co-treated with cyhalothrin co-treated with the compound co-treated with decamethrin co-treated with fenvalerate] results in decreased expression of HMGCS1 mRNA (PMID 33051911)
- [the compound co-treated with decamethrin co-treated with fenvalerate co-treated with cyhalothrin co-treated with Allethrins] affects the expression of HMGCS1 mRNA (PMID 34896426)
- [the compound co-treated with decamethrin co-treated with fenvalerate co-treated with cyhalothrin co-treated with Allethrins] results in decreased expression of HMGCS1 mRNA (PMID 33396045)
- [fenvalerate co-treated with Allethrins co-treated with the compound co-treated with decamethrin co-treated with cyhalothrin] results in increased expression of HMGCS1 mRNA (PMID 36053783)
- Acetylcysteine inhibits the reaction [the compound results in increased expression of HMOX1 mRNA] (PMID 23900960)
- [the compound co-treated with decamethrin co-treated with fenvalerate co-treated with cyhalothrin co-treated with Allethrins] affects the expression of HMOX1 mRNA (PMID 34896426)
- [the compound co-treated with decamethrin co-treated with fenvalerate co-treated with cyhalothrin co-treated with Allethrins] results in decreased expression of HMOX1 mRNA (PMID 33396045)
- Quercetin inhibits the reaction [the compound results in decreased expression of HMOX1 mRNA] (PMID 35876585)
- Sesame Oil affects the reaction [the compound affects the expression of HMOX1] (PMID 25816392)
- [Allethrins co-treated with cyhalothrin co-treated with the compound co-treated with decamethrin co-treated with fenvalerate] results in decreased expression of HP1BP3 mRNA (PMID 33051911)
- [the compound co-treated with decamethrin co-treated with fenvalerate co-treated with cyhalothrin co-treated with Allethrins] affects the expression of HP1BP3 mRNA (PMID 34896426)
- [the compound co-treated with decamethrin co-treated with fenvalerate co-treated with cyhalothrin co-treated with Allethrins] results in decreased expression of HP1BP3 mRNA (PMID 33396045)
- [Allethrins co-treated with cyhalothrin co-treated with the compound co-treated with decamethrin co-treated with fenvalerate] results in decreased expression of HSD17B3 mRNA (PMID 33051911)
- [the compound co-treated with decamethrin co-treated with fenvalerate co-treated with cyhalothrin co-treated with Allethrins] affects the expression of HSD17B3 mRNA (PMID 33396045, 34896426)
- [Allethrins co-treated with cyhalothrin co-treated with the compound co-treated with decamethrin co-treated with fenvalerate] affects the expression of HSD3B1 mRNA (PMID 33051911)
- [the compound co-treated with decamethrin co-treated with fenvalerate co-treated with cyhalothrin co-treated with Allethrins] affects the expression of HSD3B1 mRNA (PMID 34896426)
- [the compound co-treated with decamethrin co-treated with fenvalerate co-treated with cyhalothrin co-treated with Allethrins] results in increased expression of HSD3B1 mRNA (PMID 33396045)
- [Allethrins co-treated with cyhalothrin co-treated with the compound co-treated with decamethrin co-treated with fenvalerate] results in decreased expression of HSF2 mRNA (PMID 33051911)
- [the compound co-treated with decamethrin co-treated with fenvalerate co-treated with cyhalothrin co-treated with Allethrins] affects the expression of HSF2 mRNA (PMID 34896426)
- [the compound co-treated with decamethrin co-treated with fenvalerate co-treated with cyhalothrin co-treated with Allethrins] results in decreased expression of HSF2 mRNA (PMID 33396045)
- Minocycline inhibits the reaction [the compound results in increased expression of HSPD1 protein] (PMID 21561882)
- the compound promotes the reaction [the compound results in increased expression of HTR2A mRNA] (PMID 25288152)
- the compound promotes the reaction [the compound results in increased expression of HTR2A protein] (PMID 25288152)
- [the compound co-treated with decamethrin co-treated with fenvalerate co-treated with cyhalothrin co-treated with Allethrins] results in decreased expression of HTRA4 protein (PMID 34896426)
- [the compound co-treated with decamethrin co-treated with fenvalerate co-treated with cyhalothrin co-treated with Allethrins] results in decreased expression of IGSF9 protein (PMID 34896426)
- Acetylcysteine inhibits the reaction [the compound results in increased expression of IL1B protein] (PMID 23900960)
- Quercetin inhibits the reaction [the compound results in increased expression of IL1B mRNA] (PMID 35876585)
- Quercetin inhibits the reaction [the compound results in increased expression of IL6 mRNA] (PMID 35876585)
- Sesame Oil affects the reaction [the compound affects the expression of IL6] (PMID 25816392)
- Minocycline inhibits the reaction [the compound results in increased expression of INA protein] (PMID 21561882)
- [Allethrins co-treated with cyhalothrin co-treated with the compound co-treated with decamethrin co-treated with fenvalerate] results in decreased expression of INHBA mRNA (PMID 33051911)
- [the compound co-treated with decamethrin co-treated with fenvalerate co-treated with cyhalothrin co-treated with Allethrins] affects the expression of INHBA mRNA (PMID 33396045)
- [the compound co-treated with decamethrin co-treated with fenvalerate co-treated with cyhalothrin co-treated with Allethrins] results in increased expression of INHBA protein (PMID 34896426)
- [the compound co-treated with Diethylhexyl Phthalate] results in decreased expression of INHBB mRNA (PMID 24641848)
- [the compound co-treated with decamethrin co-treated with fenvalerate co-treated with cyhalothrin co-treated with Allethrins] results in decreased expression of INSR protein (PMID 34896426)
- [the compound co-treated with decamethrin co-treated with fenvalerate co-treated with cyhalothrin co-treated with Allethrins] results in decreased expression of INSRR protein (PMID 34896426)
- [the compound co-treated with decamethrin co-treated with fenvalerate co-treated with cyhalothrin co-treated with Allethrins] results in decreased expression of INTS14 protein (PMID 34896426)
- [the compound co-treated with decamethrin co-treated with fenvalerate co-treated with cyhalothrin co-treated with Allethrins] results in decreased expression of IQSEC3 protein (PMID 34896426)
- [the compound co-treated with decamethrin co-treated with fenvalerate co-treated with cyhalothrin co-treated with Allethrins] results in decreased expression of ITPKC protein (PMID 34896426)
- [the compound co-treated with decamethrin co-treated with fenvalerate co-treated with cyhalothrin co-treated with Allethrins] results in decreased expression of ITSN1 protein (PMID 34896426)
- MIR21 promotes the reaction [the compound results in decreased expression of JAG1 protein] (PMID 35512476)

Compound: cypermethrin (MeSH C017160)
